New biological triangle in cancer: intestinal microbiota, immune checkpoint inhibitors and antibiotics
A new biological triangle in cancer: intestinal microbiota, immune checkpoint inhibitors and antibiotics. Jie Zhang, et al. Clin Transl Oncol. 2021;23(12):2415-2430. PMC8557192, F1

The signaling pathway of immune checkpoint PD-1/PD-L1 and CTLA-4 in cancer immunotherapy. When PD-L1 of tumor cells recognizes PD-1 on the surface of immune cells, ITSM phosphorylates and activates SHP-1/SHP-2. This process inactivates the TCR adaptor molecule ZAP70 and blocks the CD28-mediated PI3K pathway, thereby inhibiting T cell activation. ZAP70 is also phosphorylated by LCK, and further inhibits the expression of the signaling pathway. Another mechanism through which PD-1 inhibits TCR signaling is through blockade of CK2-mediated phosphorylation of phosphatase and PTEN. PIP3 can cause phosphorylation of AKT and send a signal to the nucleus. Activation of the PI3K/AKT/mTOR and Ras/MEK/ERK signaling pathways is also inhibited in the process. Therefore, PD-1 can inhibit downstream immune pathways of tumors through PI3K and Ras. A combination of CTLA-4 and B7 may produce inhibitory signals, including inhibition of TCR immune synapses and increasing T cell fluidity, thereby avoiding mutual recognition with APCs. Moreover, CTLA-4 mediated PP2A can inhibit AKT and suppress IL-2 production, while Tregs expressing CTLA-4 have extracellular inhibitory effects on common T cells. Therefore, CTLA-4 mainly helps tumors to evade immune surveillance by competitively binding to B7 ligands and inhibiting the function of Tregs

Possible Homo sapiens genes, matched automatically to the figure's text: CDK5, CD28, JAK1, JAK2, ZAP70, LCK, PTEN, APCS, CD86, CD80
